Caption: Proposed metabolic pathways of cordycepin. The thicker arrows indicate the novel nucleoside rescue metabolic pathway proposed in this study.
Paper: A novel nucleoside rescue metabolic pathway may be responsible for therapeutic effect of orally administered cordycepin. Jong Bong Lee, et al. Sci Rep. 2019;9:15760. PMC6823370, Figure 5
Pathway figure: Proposed metabolic pathways of cordycepin
